A KEGG ortholog group

Functional classification
  KEGG Orthology (KO) > Brite Hierarchies > Protein families: signaling and cellular processes > Domain-containing proteins not elsewhere classified
  Domain-containing proteins not elsewhere classified > Other domain-containing proteins > WD40 repeat (WDR) domain-containing proteins

The ortholog described above: WD repeat-containing protein 31
KEGG ortholog K24743
Symbol: WDR31

Genes in model organisms
  Homo sapiens (human): WDR31
  Mus musculus (house mouse): Wdr31
  Caenorhabditis elegans (nematode): wdr-31
  Rattus norvegicus (rat): Wdr31
  Danio rerio (zebrafish): wdr31
